The Ly-6 Neurotoxin-like Protein1 Precursor (Lynx1) Family (TC 8.A.31)
============================================================

Transporter Classification Database family. Class 8: Accessory Factors Involved in Transport; subclass 8.A: Auxiliary transport proteins. Superfamily: Aerolysin Superfamily.

Lynx1 is a neuronal membrane protein (118 aas; 2 TMSs) related by fold to snake α-neurotoxins able to modulate nAChRs. Lynx 1 colocalizes with nAChRs on CNS neurons and physically associates with nAChRs. Single-channel recordings show that lynx1 promotes the largest of three current amplitudes elicited by ACh through α4β2 nAChRs and that lynx1 enhances desensitization. Macroscopic recordings quantified the enhancement of desensitization onset by lynx1 and further showed that it slows recovery from desensitization. Direct interaction of lynx1 with nAChRs results in a novel type of functional modulation and suggest that prototoxins may play important roles in vivo by modulating functional properties of their cognate CNS receptors (Ibanez-Tallon et al., 2002). The 3-d structure has been solved by NMR, and its action on the AChR has been studied (Lyukmanova et al. 2011).